FMN regulon
Francisella tularensis subsp. tularensis SCHU S4, RegPrecise 3

Biological process: Riboflavin biosynthesis
Effector: Flavin mononucleotide
Regulator family: RF00050
Regulog: FMN - Francisellaceae
Regulator type: RNA regulatory element
Size: 4 genes in 1 operons
Method: comparative genomics reconstruction; positions are relative to the first gene's start codon

Regulated operons:
- ribD-ribB-ribBA-ribH. Element: ATAATCTTCAGGGCA... at -269 (score 128.4). Genes: ribD (FTT_1671): 5-amino-6-(5-phosphoribosylamino)uracil reductase (EC 1.1.1.193) / Diaminohydroxyphosphoribosylaminopyrimidine deaminase (EC 3.5.4.26); ribB (FTT_1672): Riboflavin synthase alpha chain (EC 2.5.1.9); ribBA (FTT_1673): 3,4-dihydroxy-2-butanone 4-phosphate synthase / GTP cyclohydrolase II (EC 3.5.4.25); ribH (FTT_1674): 6,7-dimethyl-8-ribityllumazine synthase (EC 2.5.1.9).
